Organism: Homo sapiens

Complexes listed under this subunit:
1. [this subunit] x2 [PDB; PDB:8xoq]

Subunit: CIB2